Regulog: FMN - Streptomycetaceae
Species: Streptomycetaceae
Database: RegPrecise 3
Biological process: Riboflavin biosynthesis
Effector: Flavin mononucleotide
Regulator family: RF00050
Regulator type: RNA regulatory element
Genomes: Streptomyces coelicolor A3(2) (4 genes); Streptomyces avermitilis MA-4680 (4 genes); Streptomyces griseus subsp. griseus NBRC 13350 (5 genes); Streptomyces scabiei 87.22 (4 genes)

Regulated gene orthologs, most conserved first:
- ribE (Riboflavin synthase alpha chain (EC 2.5.1.9)): 4 of 4 genomes (SCO1443, SAV_6902, SGR_6090, SCAB_75601)
- pnuX (Riboflavin transporter PnuX): 4 of 4 genomes (SCO1442, SAV_6903, SGR_6091, SCAB_75611)
- ribH (6,7-dimethyl-8-ribityllumazine synthase (EC 2.5.1.9)): 4 of 4 genomes (SCO1440, SAV_6905, SGR_6093, SCAB_75631)
- SC6D7A.04c (3,4-dihydroxy-2-butanone 4-phosphate synthase / GTP cyclohydrolase II (EC 3.5.4.25)): 1 of 4 genomes (SCO1441)
- ribA1 (3,4-dihydroxy-2-butanone 4-phosphate synthase / GTP cyclohydrolase II (EC 3.5.4.25)): 1 of 4 genomes (SAV_6904)
- ribD (Diaminohydroxyphosphoribosylaminopyrimidine deaminase (EC 3.5.4.26) / 5-amino-6-(5-phosphoribosylamino)uracil reductase (EC 1.1.1.193)): 1 of 4 genomes (SGR_6089)
- ribAB (riboflavin biosynthesis protein RibA/GTP cyclohydrolase II): 1 of 4 genomes (SCAB_75621)
